# hsa-miR-219b-3p

Organism: Homo sapiens
Source: miRTarBase
Content: experimentally tested microRNA to target interactions; genes are those of the organism named

Weak evidence from HITS-CLIP, PMID 19536157 (1):
MRM2

Weak evidence from HITS-CLIP, PMID 23313552 (14):
- POLR1E (RNA polymerase I subunit E)
- OSMR (oncostatin M receptor)
- TRIOBP (TRIO and F-actin binding protein)
- PCSK6 (proprotein convertase subtilisin/kexin type 6)
- NHLRC2 (NHL repeat containing 2)
- C3 (complement C3)
- TES (testin LIM domain protein)
- SLC10A6 (solute carrier family 10 member 6)
- SPAST (spastin)
- NEK9 (NIMA related kinase 9)
- APAF1 (apoptotic peptidase activating factor 1)
- HOOK3 (hook microtubule tethering protein 3)
- WSB1 (WD repeat and SOCS box containing 1)
- WAC (WW domain containing adaptor with coiled-coil)

Weak evidence from HITS-CLIP, PMID 23706177 (5):
- PRXL2C (peroxiredoxin like 2C)
- EXOSC2 (exosome component 2)
- CEP104 (centrosomal protein 104)
- QPCTL (glutaminyl-peptide cyclotransferase like)
- ARL8B (ARF like GTPase 8B)

Weak evidence from HITS-CLIP, PMID 23824327 (4):
ENTHD1, NCOA3, PDPN, ZNF440

Weak evidence from HITS-CLIP, PMID 27418678 (1):
FAM107A

Weak evidence from PAR-CLIP, PMID 20371350 (16):
LLPH, CHCHD4, PEG10, TIGAR, EPM2AIP1, FMN1, ARF6, AGO3, ZNF99, NDUFA7, CYP7B1, EMILIN2, SESN3, BTN3A3, ZNF525, GOLPH3L

Weak evidence from PAR-CLIP, PMID 21572407 (10):
- ACOX1 (acyl-CoA oxidase 1)
- CDCA4 (cell division cycle associated 4)
- GEMIN2 (gem nuclear organelle associated protein 2)
- HASPIN (histone H3 associated protein kinase)
- MCF2L2 (MCF.2 cell line derived transforming sequence-like 2)
- MYO1H (myosin IH)
- NUCKS1 (nuclear casein kinase and cyclin dependent kinase substrate 1)
- PMPCA (peptidase, mitochondrial processing subunit alpha)
- SMU1 (SMU1 DNA replication regulator and spliceosomal factor)
- SPRYD4 (SPRY domain containing 4)

Weak evidence from PAR-CLIP, PMID 22012620 (6):
- GALNT7 (polypeptide N-acetylgalactosaminyltransferase 7)
- HNRNPA1 (heterogeneous nuclear ribonucleoprotein A1)
- JADE1 (jade family PHD finger 1)
- POLE3 (DNA polymerase epsilon 3, accessory subunit)
- RPRD2 (regulation of nuclear pre-mRNA domain containing 2)
- UGT3A1 (UDP glycosyltransferase family 3 member A1)

Weak evidence from PAR-CLIP, PMID 22100165 (8):
- MXI1 (MAX interactor 1, dimerization protein)
- RPN2 (ribophorin II)
- ARL4D (ARF like GTPase 4D)
- OTUD4 (OTU deubiquitinase 4)
- RNF13 (ring finger protein 13)
- ACAP2 (ArfGAP with coiled-coil, ankyrin repeat and PH domains 2)
- SMYD1 (SET and MYND domain containing 1)
- ERN1 (endoplasmic reticulum to nucleus signaling 1)

Weak evidence from PAR-CLIP, PMID 23446348 (17):
AK4 CCNE2 CMPK1 FN3KRP GRK7 INCENP KHSRP MOAP1 NRAS PAK2 POLR1D SHOC2 SPPL2A SYTL3 TMEM192 ZNF141 ZNF83

Weak evidence from PAR-CLIP, PMID 23592263 (97):
ALOX15, APOLD1, ARHGAP1, ATP5F1A, ATP5MJ, ATP6V0A2, AVL9, BPTF, BTD, C10orf71, CCDC117, CCDC125, CCDC77, CDCP1, CERS2, CLCN5, CNN2, CTSV, CYP51A1, CYP8B1, DHODH, DHX36, DNAL1, FADS1, FAM162A,
GABRR2, GDE1, GTF2F1, GTPBP10, HAVCR1, HRNR, HSP90B1, IFNAR1, KLLN, LAX1, LIPC, MLH1, MORN4, MPLKIP, NCKAP1, NF2, NPY4R, NUFIP2, NUP155, PANK2, PARD6B, PARP11, PCDHB11, PLLP, POMT2,
PRDX5, PSD4, PTBP2, PTGES3L, PTPRF, RAP2B, RBM8A, RNF20, RRM2, SERBP1, SLC25A34, SLC35F6, SLFN12L, SNAP23, SNX22, SRGAP1, SSBP2, STK17B, SUMF2, SVOP, TANGO2, TBX20, TIFA, TIPIN, TMED10,
TMEM239, TOR1AIP2, TPP1, UGCG, VPS33A, VPS35, XPNPEP3, ZC3H6, ZFP69B, ZNF101, ZNF33A, ZNF394, ZNF451, ZNF490, ZNF573, ZNF585B, ZNF589, ZNF611, ZNF639, ZNF669, ZNF788P, ZNF844

Weak evidence from PAR-CLIP, PMID 24398324 (3):
PRICKLE2, SNTN, TBK1

Weak evidence from PAR-CLIP, PMID 26701625 (9):
- NPAP1 (nuclear pore associated protein 1)
- HP1BP3 (heterochromatin protein 1 binding protein 3)
- KIAA0513 (KIAA0513)
- ATP6V0E1 (ATPase H+ transporting V0 subunit e1)
- PCCB (propionyl-CoA carboxylase subunit beta)
- ARGLU1 (arginine and glutamate rich 1)
- SNAPC3 (small nuclear RNA activating complex polypeptide 3)
- PDCL3 (phosducin like 3)
- PIGW (phosphatidylinositol glycan anchor biosynthesis class W)

Weak evidence from PAR-CLIP, PMID 27292025 (14):
RPH3AL, MSMO1, ZCCHC4, RASA4, LPXN, TMEM169, FLCN, SMS, CPM, GLP2R, DNTTIP2, ATM, VCAM1, RTL8C
